Automatic matches of the figure's words to Drosophila melanogaster gene names (unchecked): Kg, df, aa, Cont

Caption: Transporters, pathetic flies and transceptors. (A) Schematic model of transporter switching between outward and inward facing conformations (upper and lower in gray), enabling molecules such as amino acids (AA) to be taken across lipid bilayers. The binding of such substrates is thought to stabilize an intermediate conformation (middle in red). Such transporters can function as symporters, co-transporting protons for some PATs and sodium ions for at least some SNATs. These ions determine the directionality of transport. (B) PAT amino acid transporter gene, pathetic, is required for normal growth in vivo. In comparison to normal controls (cont; middle fly) flies homozygous for the hypomorphic mutation, patheticKG06640 (KG/KG; lower fly) are small, or when heterozygous with a chromosomal deficiency (Df) removing the pathetic gene (KG/Df; upper fly) are even smaller. This small fly phenotype can be rescued by expression of a pathetic transgene. Mutations in other mTORC1 signaling pathway components also lead to small fly or small pupal phenotypes, for example, S6 kinase () and mTOR (). This panel is reproduced with permission from the journal Development (). (C) Schematic model showing how PATs and SNATs may act as transceptors to activate mTORC1. Note that the molecular mechanism by which PATs and SNATs act as transceptors is currently unknown. The binding and/or translocation of amino acids or other substrates by PAT and SNAT transporters presumably induces specific conformational changes that generate a signal. Here, for illustration, we assume this signal is transmitted in the intermediate conformation (red; A), which may be formed during the transport cycle. The transceptor conformation facilitates the recruitment of membrane-bound sensing complex components (already assembled in a complex; ), cytoplasmic sensing complex components and mTORC1 constituents. This leads to the formation of a functional sensing complex that can respond to amino acid signals from the lumen of the intracellular compartment (where extracellular amino acids can rapidly accumulate; ) to activate mTORC1 signaling and drive cell growth.
Paper: PATs and SNATs: Amino Acid Sensors in Disguise. Shih-Jung Fan, et al. Front Pharmacol. 2018;9:640. PMC6018406, F1
Pathway figure: Transporters, pathetic flies and transceptors
